C2CD4A (Homo sapiens): relations recorded in Comparative Toxicogenomics Database

C2CD4A is affected by 17beta-estradiol [PMID 20660070, 31614463]; 4,4'-sulfonyldiphenol [PMID 31601247]; N(alpha)-methyl-L-tryptophan [PMID 31054353]; O-methyleugenol [PMID 32234424]; S-(1,2-dichlorovinyl)-L-cysteine [PMID 35811015]; benzo[a]pyrene [PMID 27901495]; bisphenol A [PMID 32387340]; calcitriol [PMID 26485663]; cyclosporin A [PMID 20106945, 27989131]; doxorubicin [PMID 29803840]; formaldehyde [PMID 27905399]; lipopolysaccharide [PMID 35811015]; perfluorooctane-1-sulfonic acid [PMID 27153767]; progesterone [PMID 20660070]; quercetin [PMID 21632981]; zoledronic acid [PMID 24714768].